A compound

[Reactions]
  Aminoacyl-tRNA + this compound <=> tRNA + Peptidyl-aminoacyl-tRNA (R04685, EC 2.3.2.12)

This compound is Peptidyl-tRNA.
KEGG compound C02056
